S100a8: innate immunity interactions
Curated in InnateDB. Organism: Mus musculus.

- Stat3 physically associates with S100a8 promoter (physical association; S100a8 DNA). chromatin immunoprecipitation assay, macrophage, ascites, PMID 25098409